Signal Transduction Pathway of PD-1 / PD-L1
A Review About Pembrolizumab in First-Line Treatment of Advanced NSCLC: Focus on KEYNOTE Studies. Jialin Qu, et al. Cancer Manag Res. 2020;12:6493-6509. PMC7395702, F1

The Signal Transduction Pathway of PD-1 / PD-L1. Under normal circumstances, MHC molecules on the surface of tumor cells present tumor-related antigens to TCR of T cells, which stimulates T cells to proliferate and differentiate into tumor-specific killer T cells through a series of downstream signaling pathways. But in the tumor microenvironment the combination of PD-1 expressed on T cells with its ligand PD-L1 expressed on tumor cells can inhibit the downstream signaling pathway of TCR, leading to T cell disability and tumor immune escape.

Candidate Homo sapiens genes, from OCR of the figure and alias matching: GRB2, LAT, MTOR
